Phospholipid metabolism in Chlorobium phaeobacteroides (strain BS1)

Class: Lipid metabolism

Member: Glycerol-3-phosphate acyltransferase, gene plsY (Cphamn1_2443), UniProt B3EPU8, EC 2.3.1.275
  an acyl phosphate + sn-glycerol 3-phosphate = a 1-acyl-sn-glycero-3-phosphate + phosphate [RHEA:34075]
  Location: Cell inner membrane; Multi-pass membrane protein
  Evidence for the pathway: by sequence model
